propioin
Homo sapiens, Comparative Toxicogenomics Database, MeSH C523189

Interactions in context:
- [AKR1B1 protein results in increased reduction of Hexanones] which results in increased chemical synthesis of propioin (PMID 23295224)
- [AKR1B10 protein results in increased reduction of Hexanones] which results in increased chemical synthesis of propioin (PMID 23295224)
